LINC02102 (Homo sapiens): relations recorded in Comparative Toxicogenomics Database

LINC02102 is affected by BKM120 [PMID 36139627]; benzo[e]pyrene [PMID 30157460]; methapyrilene [PMID 30157460]; sotorasib [PMID 36139627]; trametinib [PMID 36139627].